MNXR160962: Phospholipase A2 (20:5(5Z,8Z,11Z,14Z,17Z)/14:0) (phosphatidylethanolamine)

Reaction: 1-20:5(5Z,8Z,11Z,14Z,17Z)-2-lysophosphatidylethanolamine (MNXM1091657) + tetradecanoate (MNXM314) = Phosphatidylethanolamine(20:5(5Z,8Z,11Z,14Z,17Z)/14:0) (MNXM1093899) + H2O (WATER)
Not balanced or not checked.
Compounds:
- 1-20:5(5Z,8Z,11Z,14Z,17Z)-2-lysophosphatidylethanolamine (MNXM1091657; biggM:1agpe205)
- tetradecanoate (MNXM314; chebi:30807), C14H27O2, charge -1, SMILES CCCCCCCCCCCCCC(=O)[O-]
- Phosphatidylethanolamine(20:5(5Z,8Z,11Z,14Z,17Z)/14:0) (MNXM1093899; biggM:pe205n3140)
- H2O (WATER; mnx:WATER), H2O, charge 0, SMILES [H]O[H]

The same reaction in each source database:
- BiGG PLA2PE_EPA_MYRS_c (Phospholipase A2 (20:5(5Z,8Z,11Z,14Z,17Z)/14:0) (phosphatidylethanolamine)): H+ + Tetradecanoate (n-C14:0) + 1-20:5(5Z,8Z,11Z,14Z,17Z)-2-lysophosphatidylethanolamine = H2O H2O + Phosphatidylethanolamine(20:5(5Z,8Z,11Z,14Z,17Z)/14:0)
